A KEGG ortholog group

Reactions catalysed:
* Chitin + H2O <=> N-Acetyl-D-glucosamine + Chitin (R01206)
* Chitin + H2O <=> Chitobiose + Chitin (R02334)

Pathways:
* Amino sugar and nucleotide sugar metabolism (map00520)
* Metabolic pathways (map01100)

Functional classification:
* Enzymes > 3. Hydrolases > 3.2  Glycosylases > 3.2.1  Glycosidases, i.e. enzymes that hydrolyse O- and S-glycosyl compounds > 3.2.1.14  this ortholog

The ortholog described above: chitinase
KEGG ortholog K01183
EC: 3.2.1.14

Genes in model organisms:
* Homo sapiens (human): CHI3L1, CHI3L2, CHIT1, CHIA
* Mus musculus (house mouse): Chil6, Chit1, Chia1
* Drosophila melanogaster (fruit fly): Cht9, Cht10, Cht7, Cht2, Cht12, Cht11, Cht4, Cht6, Cht5, Cht8
* Caenorhabditis elegans (nematode): cht-1, cht-4
* Saccharomyces cerevisiae (budding yeast): CTS2, CTS1
* Arabidopsis thaliana (thale cress): AT1G56680, CHI, AT2G43580, AT2G43590, AT2G43600, AT2G43610, AT2G43620, AT3G47540, EP3, AT4G19720, AT4G19730, AT4G19750, AT4G19760, AT4G19800, ChiC, AT4G19820, CHIA
* Rattus norvegicus (rat): Chia, Chit1, Chial1
* Danio rerio (zebrafish): chia.5, ovgp1, chia.6, chia.4, chia.1, chia.2, chia.3
* Oryza sativa japonica (Japanese rice): 107281488, 107281711, 4323899, 4324117, 4325066, 4325067, 4327172, cht6, 4335610, cht4, chia4a, 4350476, 9271757
* Pseudomonas aeruginosa PAO1: chiC

Cross-references:
* COG: COG3325
* GO: 0004568
* CAZy: GH18

References:
* Boot RG et al. Cloning of a cDNA encoding chitotriosidase, a human chitinase produced by macrophages. J Biol Chem 270:26252-6 (1995) PMID:7592832 [EC:3.2.1.14]
* Boot RG et al. Identification of a novel acidic mammalian chitinase distinct from chitotriosidase. J Biol Chem 276:6770-8 (2001) PMID:11085997 [EC:3.2.1.14]
* Gutierrez-Roman MI et al. Potentiation of the synergistic activities of chitinases ChiA, ChiB and ChiC from Serratia marcescens CFFSUR-B2 by chitobiase (Chb) and chitin binding protein (CBP). World J Microbiol Biotechnol 30:33-42 (2014) PMID:23824666 [EC:3.2.1.200 3.2.1.201]
* Ohnuma T et al. A class V chitinase from Arabidopsis thaliana: gene responses, enzymatic properties, and crystallographic analysis. Planta 234:123-37 (2011) PMID:21390509 [EC:3.2.1.200]
